Leucine Fermentation in Clostridioides difficile 630
Subsystem of Larocque2014 - Metabolic reconstruction of Clostridium difficile pathogenic strain 630 (iMLTC806cdf) (BioModels MODEL1409240004), a genome-scale metabolic model of Clostridioides difficile 630. It holds 6 reactions.

- L-leucine + 2-oxoglutarate → L-glutamate + 4-methyl-2-oxopentanoate in the cytosol. L-Leucine:2-oxoglutarate aminotransferase (EC 2.6.1.42), no gene assigned.
- NADH + H+ + 4-methyl-2-oxopentanoate → NAD+ + (R)-2-hydroxyisocaproate in the cytosol. 2-hydroxyisocaproate dehydrogenase, no gene assigned.
- CoA + (R)-2-hydroxyisocaproate → H2O + (R)-2-hydroxyisocaproyl-CoA in the cytosol. 2-hydroxyisocaproate CoA transferase, no gene assigned.
- 3 H+ + (R)-2-hydroxyisocaproyl-CoA → H2O + 2-Isocaprenoyl-CoA in the cytosol. 2-hydroxyisocaproyl-CoA dehydratase, no gene assigned.
- NADH + H+ + 2-Isocaprenoyl-CoA → NAD+ + Isocaproyl-CoA in the cytosol. acyl-CoA dehydrogenase, no gene assigned.
- H2O + Isocaproyl-CoA → CoA + 4 H+ + Isocaproate in the cytosol. Isocaprenoyl-CoA CoA transferase, no gene assigned.